Ccl2: innate immunity interactions
Curated in InnateDB. Organism: Mus musculus.

Nfat5 physically associates with Ccl2 promoter (physical association; Ccl2 DNA). chromatin immunoprecipitation assay, PMID 20685965
Rela physically associates with Ccl2 promoter (physical association; Ccl2 DNA). chromatin immunoprecipitation assay, PMID 20685965